# Onchocerciasis
KEGG disease H01043
Also called: River blindness; Robles disease
Category: Parasitic infectious disease

Human onchocerciasis is an infection caused by the filarial nematode Onchocerca volvulus transmitted by Simulium blackflies. The disease is endemic in sub-Saharan African countries, the Arabian peninsula, and small parts of Latin America. Persons with onchocerciasis may develop skin diseases such as pruritus, lichenification, and depigmentation, as well as ocular manifestations. Onchocerca volvulus contain Wolbachia bacteria as mutualistic symbionts, and these Wolbachia affects the nematode survival.

Pathogens
Onchocerca volvulus

Drugs
Ivermectin
Moxidectin

Parent group
Filariasis

Classification
Human diseases in ICD-11 classification > 01 Certain infectious or parasitic diseases > Parasitic diseases > Helminthiases > Diseases due to nematodes > 1F6A  Onchocerciasis
Genome-based classification of infectious diseases > Parasitic infections (animals) > Infections caused by nematodes

Comment
Vector: Simulium blackflies

Cross-references
ICD-11: 1F6A
MeSH: D009855

References
Taylor MJ et al. Lymphatic filariasis and onchocerciasis. Lancet 376:1175-85 (2010) doi:10.1016/S0140-6736(10)60586-7
Cupp EW et al. Elimination of human onchocerciasis: history of progress and current feasibility using ivermectin (Mectizan((R))) monotherapy. Acta Trop 120 Suppl 1:S100-8 (2011) doi:10.1016/j.actatropica.2010.08.009
Tamarozzi F et al. Onchocerciasis: the role of Wolbachia bacterial endosymbionts in parasite biology, disease pathogenesis, and treatment. Clin Microbiol Rev 24:459-68 (2011) doi:10.1128/CMR.00057-10
